Category: slc42 rh
Organism: Homo sapiens
Source: Surfaceome, functional category of intercellular communication
Parent category: transporter

Members (2):
RHAG, RHCG